Gluconeogenesis in Mycolicibacterium vanbaalenii (strain DSM 7251 / JCM 13017 / BCRC 16820 / KCTC 9966 / NRRL B-24157 / PYR-1) (Mycobacterium vanbaalenii)

Class: Carbohydrate biosynthesis

Member: Phosphoenolpyruvate carboxykinase [GTP], gene pckG (Mvan_0201), UniProt A1T1K1, EC 4.1.1.32
  oxaloacetate + GTP = phosphoenolpyruvate + GDP + CO2 [RHEA:10388]
  Cofactors: Mn(2+)
  Location: Cytoplasm
  Evidence for the pathway: by sequence model
Member: Glucose-6-phosphate isomerase, gene pgi (Mvan_4877), UniProt A1TEQ0, EC 5.3.1.9
  alpha-D-glucose 6-phosphate = beta-D-fructose 6-phosphate [RHEA:11816]
  Location: Cytoplasm
  Evidence for the pathway: by sequence model
Member: Triosephosphate isomerase, gene tpiA (Mvan_2705), UniProt A1T8L2, EC 5.3.1.1
  D-glyceraldehyde 3-phosphate = dihydroxyacetone phosphate [RHEA:18585]
  Location: Cytoplasm
  Evidence for the pathway: by sequence model
